 L-serine deaminase I (L-serine dehydratase 1, sdaA, UniProt P16095)

Organism: Escherichia coli K-12
Cofactors: 4Fe-4S
EC: 4.3.1.17

Reactions catalysed
L-Serine => Water + Hydrogen Ion + 2-Aminoacrylic acid

Function
Involved in L-serine ammonia-lyase activity. Deaminates also threonine, particularly when it is present in high concentration.